Reaction: tetradecanoyl-CoA (MNXM1104283) + 1-tetradecanoyl-sn-glycerol 3-phosphate (MNXM1371573) = CoA (MNXM727276) + 1,2-ditetradecanoyl-sn-glycero-3-phosphate (MNXM737415)
Mass and charge balanced.
Compounds:
- tetradecanoyl-CoA (MNXM1104283; chebi:57385), C35H58N7O17P3S, charge -4, SMILES CCCCCCCCCCCCCC(=O)SCCNC(=O)CCNC(=O)[C@H](O)C(C)(C)COP(=O)([O-])OP(=O)([O-])OC[C@H]1O[C@@H](N2C=NC3=C2N=CN=C3N)[C@H](O)[C@@H]1OP(=O)([O-])[O-]
- 1-tetradecanoyl-sn-glycerol 3-phosphate (MNXM1371573; chebi:72683), C17H33O7P, charge -2, SMILES CCCCCCCCCCCCCC(=O)OC[C@@H](O)COP(=O)([O-])[O-]
- CoA (MNXM727276; chebi:57287), C21H32N7O16P3S, charge -4, SMILES CC(C)(COP(=O)([O-])OP(=O)([O-])OC[C@H]1O[C@@H](N2C=NC3=C2N=CN=C3N)[C@H](O)[C@@H]1OP(=O)([O-])[O-])[C@@H](O)C(=O)NCCC(=O)NCCS
- 1,2-ditetradecanoyl-sn-glycero-3-phosphate (MNXM737415; chebi:83550), C31H59O8P, charge -2, SMILES CCCCCCCCCCCCCC(=O)OC[C@H](COP(=O)([O-])[O-])OC(=O)CCCCCCCCCCCCC

The same reaction in each source database:
- MetaCyc: myristoyl-CoA + 1-myristoyl-sn-glycerol 3-phosphate => 1,2-dimyristoyl-sn-glycerol 3-phosphate + coenzyme A
- ModelSEED: Myristoyl-CoA + 1-tetradecanoyl-sn-glycerol 3-phosphate = CoA + dimyristoyl phosphatidate

Names: 1-acylglycerol-3-phosphate O-acyltransferase
EC numbers: 2.3.1.51 (1-acylglycerol-3-phosphate O-acyltransferase)
Source identifiers: MetaCyc RXN-17021, ModelSEED rxn46847
MetaNetX MNXR151277
